Organism: Bacillus anthracis (strain A0248)

Member: Phosphoenolpyruvate carboxykinase (ATP), gene pckA (BAA_5034), UniProt C3PCC6, EC 4.1.1.49
  oxaloacetate + ATP = phosphoenolpyruvate + ADP + CO2 [RHEA:18617]
  Cofactors: Mn(2+)
  Location: Cytoplasm
  Evidence for the pathway: by sequence model

Pathway: gluconeogenesis (carbohydrate biosynthesis) in Bacillus anthracis (strain A0248).
